Curated chemical-gene interactions, Comparative Toxicogenomics Database
Organism: Rattus norvegicus

The compound analog results in decreased activity of protein:
- Gba1 (PMID 9101438)

Effects on cell and tissue processes:
- the compound analog results in decreased epidermal lamellar body membrane, in Fetus, Skin (PMID 9101438)
- the compound analog results in decreased establishment of skin barrier, in Fetus, Skin (PMID 9101438)

Compound: conduritol epoxide (MeSH C011423)
